Identification of SH2 Domain-Containing Protein 3C as a Novel, Putative Interactor of Dipeptidyl Peptidase 3.
Source: Biofactoid, through Pathway Commons. Organism: Homo sapiens.
These relations were computed from reaction records, so a cited paper may support only one of the underlying steps.

Network:
DPP3 interacts with SH2D3C.

Genes (2): DPP3, SH2D3C